# dTDP-beta-L-vancomycin:desvancosaminyl-vancomycin beta-L-vancosaminetransferase
KEGG reaction R10833

Equation:
dTDP-L-vancosamine + Desvancosaminyl-vancomycin <=> dTDP + Vancomycin

Compounds:
- dTDP (C00363, C10H16N2O11P2)
- Vancomycin (C06689, C66H75Cl2N9O24)
- dTDP-L-vancosamine (C12322, C17H29N3O13P2)
- Desvancosaminyl-vancomycin (C20720, C59H62Cl2N8O22)

Substrate-product pairs:
- dTDP / dTDP-L-vancosamine (RC00005)
- Vancomycin / Desvancosaminyl-vancomycin (RC00049)
- Vancomycin / dTDP-L-vancosamine (RC03284)

Enzymes:
- devancosaminyl-vancomycin vancosaminetransferase (EC 2.4.1.322)

Orthologs:
- desvancosaminyl-vancomycin vancosaminetransferase (gtfD, K16443)

Cross-references:
- RHEA: 39894
